MNXR182790: TrnRxn_cpd30648

Reaction: calcium nitrate (MNXM153097) [side 1] = calcium nitrate (MNXM153097) [side 2]
Mass and charge balanced. Transport between compartments.
Compounds:
- calcium nitrate (MNXM153097; chebi:64205), CaN2O6, charge 0, SMILES O=[N+]([O-])[O-].O=[N+]([O-])[O-].[Ca+2]

The same reaction in each source database:
- ModelSEED rxn39185 (TrnRxn_cpd30648): Calcium Nitrate [inside] = Calcium Nitrate [outside]
